MNXR135527: R06756

Reaction: 3-amino-4,7-dihydroxy-8-methylcoumarin = 2-Hydroxy-3-methyl-beta-keto-L-tyrosyl-[pcp]
Not balanced or not checked.
Compounds:
- 3-amino-4,7-dihydroxy-8-methylcoumarin (MNXM4327; chebi:74154), C10H9NO4, charge 0, SMILES CC1=C2OC(=O)C(N)=C(O)C2=CC=C1O
- 2-Hydroxy-3-methyl-beta-keto-L-tyrosyl-[pcp] (MNXM6711; chebi:31081), C10H10NO4S*, charge 0, SMILES [*]SC(=O)[C@@H](N)C(=O)C1=CC=C(O)C(C)=C1O

The same reaction in each source database:
- ModelSEED rxn07159 (R06756): 2-Hydroxy-3-methyl-beta-keto-L-tyrosyl-[pcp] = 3-Amino-4,7-dihydroxy-8-methylcoumarin
